Ortholog: kinase suppressor of Ras 1
KEGG ortholog K14958
Symbol: KSR1

Pathways:
- Ras signaling pathway (map04014)
- C-type lectin receptor signaling pathway (map04625)
- Tuberculosis (map05152)

Functional classification:
- KEGG Orthology (KO) > Brite Hierarchies > Protein families: metabolism > Protein kinases
- Protein kinases > Serine/threonine kinases: TKL group > RAF family [OT]

Genes in model organisms:
- Homo sapiens (human): KSR1
- Mus musculus (house mouse): Ksr1
- Rattus norvegicus (rat): Ksr1
- Danio rerio (zebrafish): ksr1a, ksr1b

References:
- Lin J et al. KSR1 modulates the sensitivity of mitogen-activated protein kinase pathway activation in T cells without altering fundamental system outputs. Mol Cell Biol 29:2082-91 (2009) doi:10.1128/MCB.01634-08
- Therrien M et al. KSR, a novel protein kinase required for RAS signal transduction. Cell 83:879-88 (1995) PMID:8521512
